EC 3.6.1.1: inorganic diphosphatase (BRENDA) (part 10 of 17)
Reaction: diphosphate + H2O = 2 phosphate

Function (continued):
- physiological function (enzyme-overexpressing parasites show a significant growth defect in fibroblasts, less responsiveness to hyperosmotic stress, and reduced persistence in tissues of mice); Trypanosoma cruzi [Galizzi 2013]
- physiological function (hydrolysis of diphosphate byenzyme PPA releases a considerable amount of energy that can drive unfavorable biochemical transformations to completion); Haloferax volcanii [McMillan 2016]
- physiological function (inorganic diphosphatases (PPases), which hydrolyze inorganic diphosphate to phosphate in the presence of divalent metal cations, play a key role in maintaining phosphorus homeostasis in cells); Arabidopsis thaliana, Medicago truncatula [Grzechowiak 2019]
- physiological function (inorganic pyrophosphatases (PPases) are ubiquitous, essential metal-dependent enzymes capable of supplying thermodynamic energy to many important biosynthetic reactions by hydrolysis of diphosphate to phosphate); Rhipicephalus microplus [Cruz 2018]
- physiological function (inorganic pyrophosphorylase gene, ThPP1, modulates the accumulations of phosphate and osmolytes by upregulating the differentially expression genes, thus enhancing the tolerance of the transgenic rice to alkali stress); Eutrema halophilum [He 2017]
- physiological function (presence of two exopolyphosphatase isoforms in mitochondria. Tribolium castaneum mitochondrial polyP levels decrease after injection with soluble diphosphatase (Tc-sPPase) dsRNA, while the membrane exopolyphosphate activity (EC 3.6.1.11) increases); Tribolium castaneum [Mirra 2019]
- physiological function (the H+-PPase contributes to stomatal functioning not only as a proton pump that acidifies the vacuoles, but also as an enzyme that maintains adequate PPi levels within guard cells. Regulation of PPi levels by H+-PPase is critical for proper resumption of postgerminative plant development. Diphosphate homeostasis is important for stomatal closure. Stomatal opening is independent of H+-PPase, but a balance between PPi level and vacuolar membrane potential is required for proper regulation of stomata, excess PPi selectively affects stomatal closure movement); Arabidopsis thaliana [Asaoka 2019]
- physiological function (the enzyme can pump protons through membranes); Candidatus Korarchaeum cryptofilum [Baltscheffsky 2014]
- physiological function (the enzyme inorganic pyrophosphatase (PPase) catalyzes the hydrolysis of pyrophosphate (PPi) to inorganic phosphate (Pi). This is an exergonic reaction and can be coupled to several unfavorable and energy demanding biochemical transformations such as DNA replication, protein synthesis and lipid metabolism); Toxoplasma gondii [Jamwal 2017]
- physiological function (the enzyme inorganic pyrophosphatase (PPase) catalyzes the hydrolysis of pyrophosphate (PPi) to inorganic phosphate (Pi). This is an exergonic reaction and can be coupled to several unfavorable and energy demanding biochemical transformations such as DNA replication, protein synthesis and lipid metabolism. Cambialistic PfPPase actively hydrolyzes linear short chain polyphosphates like diphosphate, polyP3, and ATP in the presence of Zn2+); Plasmodium falciparum [Jamwal 2017]
- physiological function (the membrane-integral enzyme uses binding of diphosphate to drive pumping H+); Vigna radiata [Kajander 2013]
- physiological function (the membrane-integral enzyme uses binding of diphosphate to drive pumping Na+); Thermotoga maritima [Kajander 2013]
- physiological function (the soluble inorganic diphosphatases recycle the pyrophosphate produced by many biosynthetic reactions, and may play a role in the plant adaptation to phosphorus deficiency); Phaseolus vulgaris [Hernandez-Domiguez 2012]
- physiological function (the upregulation of the enzyme during neuronal development in the hypothyroid chick cerebellum may lead to impaired social behaviors as well as to impaired learning and memory via JNK dephosphorylation and inactivation in the chick cerebellum); Gallus gallus [Tezuka 2015]
- physiological function (the vacuolar H+-translocating inorganic pyrophosphatase is an electrogenic proton pump, which is related to growth as well as abiotic stress tolerance in plants. MdVHP1 is an important regulator for plant tolerance to abiotic stresses by modulating internal stores of ions and solutes); Malus domestica [Dong 2011]
- physiological function (tight control of AtPPsPase1 gene expression underlines its important role in the phosphate starvation response, cleavage of diphosphate is an immediate metabolic adaptation reaction); Arabidopsis thaliana [May 2011]

Expression:
- down-regulated (gene MdVHP2 is negatively regulated in general by salt stress); Malus domestica [Dong 2011]
- up-regulated (addition of phosphate and/or diphosphate, to the semi-synthetic media results in about twofold increase in the acid PPase activity. However, in the nutrient broth, no induction is observed even when diphosphate is supplemented); Sulfolobus acidocaldarius [Amano 1993]
- up-regulated (expression profiles of the ThPP1 gene in response to alkali stress, overview. Expression of the ThPP1 gene in Thellungiella halophila significantly increases under alkali treatment, at pH 8.5, the expression level of the ThPP1 gene is increased by 1.41fold, and at pH 9.0, the relative expression of the ThPP1 gene increased by 2.05fold compared to normal treatment); Eutrema halophilum [He 2017]
- up-regulated (gene MdVHP1 expression is induced by salt, PEG-mediated osmotic stress, cold and heat in apple in vitro shoot cultures. MdVHP1 expression shows a similar pattern in different apple tissues, but different change dynamics in response to abiotic stresses, compared with MdVHP2. Gene MdVHP2 expression is strongly induced by drought, cold and heat, with different change dynamics compared with MdVHP1); Malus domestica [Dong 2011]
- up-regulated (inorganic pyrophosphatase 1 is upregulated in the chick cerebellum treated with methimazole at a dose of 0.02 mM/egg on day 14); Gallus gallus [Tezuka 2015]
- up-regulated (older mice show a significant increase in the expression and activity of the enzyme as compared to younger ones. Short-term fasting of 24 h increases the expression and activity of the enzyme in the liver of both young (20%) and old (19%) mice which are reversed upon 24 h of re-feeding them); Mus musculus [Kharbhih 2014]
- up-regulated (the enzyme is induced by phosphate starvation); Arabidopsis thaliana [May 2011]
- up-regulated (trichostatin A and Sp1 induce pyrophosphatase 1 promoter activity and protein expression); Homo sapiens [Mishra 2015]

Localisation:
- PfPPase is not localized either in the apicoplast or the mitochondria in asexual parasite stages; Plasmodium falciparum [Jamwal 2017]
- isozyme subcellular localization study; Chlamydomonas reinhardtii [Gomez-Garcia 2006]
- acidocalcisome; Trypanosoma cruzi [Galizzi 2013]
- chloroplast; Spinacia oleracea, Dunaliella salina, Arabidopsis thaliana [Gould 1973, Mortain-Bertrand 1996, Gomez-Garcia 2006]
- chloroplast (from mesophyll); Sorghum bicolor [Krishnan 1988]
- chloroplast (isozyme sPPase-I); Chlamydomonas reinhardtii [Gomez-Garcia 2006]
- chloroplast (soluble, around the pyrenoid); Dunaliella salina [Mortain-Bertrand 1996]
- chromatophore; Rhodospirillum rubrum [Rao 1978]
- chromoplast; Capsicum annuum [Mortain-Bertrand 1992]
- cytoplasm; Caenorhabditis elegans, Thermoplasma acidophilum, Staphylococcus aureus, Desulfitobacterium hafniense [Ko 2007, Richter 1992b, Gajadeera 2015, Anashkin 2019, Baykov 2017]
- cytoplasm (isozyme PPa4); Arabidopsis thaliana [Navarro-De la Sancha 2007]
- cytoplasm (the enzyme occurs almost exclusively in the cytoplasmic fraction); Thermoplasma acidophilum [Richter 1992a]
- cytosol; Oryctolagus cuniculus, Rattus norvegicus, Acidithiobacillus thiooxidans, Helicobacter pylori, Bos taurus, Methanothermobacter thermautotrophicus, Sulfolobus acidocaldarius, Homo sapiens, Papaver rhoeas, Saccharomyces cerevisiae, Trypanosoma cruzi, Malus domestica, Eutrema halophilum, Plasmodium falciparum [Morita 1985, Yoshida 1982, Tominaga 1977, Oliva 2000, Hiraishi 1997, van Alebeek 1994, Wakagi 1992, Zyryanov 2002, Wu 2005, Meyer 1995, Schaefer 1996, Lee 2007, Koike 2006, Panda 2007a, Panda 2007b, de Graaf 2006, Chao 2006, Drake 2010, Galizzi 2013, Mishra 2015, Li 2018, He 2017, Jamwal 2017]
- cytosol (isozyme PPase1); Homo sapiens [Curbo 2006]
- cytosol (soluble cytoplasmic enzyme); Arabidopsis thaliana [May 2011]
- membrane; Oryctolagus cuniculus, Kitasatospora aureofaciens, Entamoeba histolytica, Rhodopseudomonas palustris, Rhodospirillum rubrum, Sulfolobus acidocaldarius, Trypanosoma cruzi, Malus domestica, Vigna radiata, Thermotoga maritima, Candidatus Korarchaeum cryptofilum [Morita 1985, Curdova 1982, McLaughlin 1978, Klemme 1971, Meyer 1992, Drake 2010, Amano 1993, Dong 2011, Kajander 2013, Baltscheffsky 2014]
- membrane (bound to); Thermotoga maritima [Belogurov 2005]
- membrane (ectoenzyme); Cricetinae [Stefanovic 1976]
- membrane (membrane bound); Rhodospirillum rubrum, Spinacia oleracea [Rao 1978, Gould 1973, Jiang 1997]
- membrane (membrane-bound enzyme); Sulfurisphaera tokodaii [Manabe 2011]
- membrane (membrane-embedded polypeptide); Thermotoga maritima [Perez-Castineira 2001]
- microsome; Oryctolagus cuniculus [Morita 1985]
- mitochondrion; Oryctolagus cuniculus, Rattus norvegicus, Tribolium castaneum [Morita 1985, Dubnova 1992, Mirra 2019]
- mitochondrion (isozyme PPa1, which contains an N-terminal mitochondrial target sequence with a putative cleavage site at Val31); Arabidopsis thaliana [Navarro-De la Sancha 2007]
- mitochondrion (isozyme PPase2); Homo sapiens [Curbo 2006]
- mitochondrion (isozyme sPPase-II); Chlamydomonas reinhardtii [Gomez-Garcia 2006]
- mitochondrion (soluble); Leishmania major [Gomez-Garcia 2004]
- mitochondrion (soluble and membrane bound); Saccharomyces cerevisiae [Lundin 1992]
- mitochondrion (the N-terminal peptide of immature AtPPA1 is mostly disordered. It can be cleaved during maturation. The cleaved peptide is a mitochondrial targeting signal); Arabidopsis thaliana [Grzechowiak 2019]
- mitochondrion (the N-terminal peptide of immature MtPPA1 can be cleaved during maturation. The cleaved peptide is a mitochondrial targeting signal); Medicago truncatula [Grzechowiak 2019]
- nucleus; Homo sapiens [Koike 2006]
- soluble; Streptococcus salivarius, Cereibacter sphaeroides, Rubrivivax gelatinosus, Rhodopseudomonas palustris, Rhodobacter capsulatus, Rhodospirillum rubrum, Enterococcus faecium, Escherichia coli, Solanum tuberosum, Saccharum officinarum, Capsicum annuum, Streptococcus gordonii, Sulfolobus sp., Blastochloris viridis, Synechocystis sp., Anabaena sp., Pseudanabaena sp., Mycoplasma suis, Mycobacterium tuberculosis, Trypanosoma cruzi, Tribolium castaneum, Ethanoligenens harbinense, Desulfitobacterium hafniense, Arabidopsis thaliana, Medicago truncatula, Bacillus subtilis, Staphylococcus aureus, Clostridium perfringens, Streptococcus agalactiae, Papaver rhoeas, Rhipicephalus microplus, Homo sapiens, Saccharomyces cerevisiae [Khandelwal 1981, Klemme 1971, Starr 1972, Volk 1995, Käpylä 1995, Du Jardin 1995, Pwee 1995, Mortain-Bertrand 1992, Vainonen 2005, Ilias 2006, Wakagi 1998, Sitnik 2007, Gomez-Garcia 2007, Samygina 2007, Yang 2009, Hoelzle 2010, Benini 2011, Ilias 2011, Galizzi 2013, Mirra 2019, Anashkin 2016, Grzechowiak 2019, Baykov 2017, Cruz 2018, Hu 2019]
- soluble; further papers [Asaoka 2019]
- soluble (CBS-PPase); Moorella thermoacetica [Jaemsen 2007]
- soluble (MdPPa protein is detected only in the soluble fraction of pollen); Malus domestica [Li 2018]
- soluble (isozyme sPPase-I); Chlamydomonas reinhardtii [Gomez-Garcia 2006]
- soluble (isozyme sPPase-II); Chlamydomonas reinhardtii [Gomez-Garcia 2006]
- soluble (type I); Escherichia coli [Hyytiae 2001]
- thylakoid; Spinacia oleracea [Jiang 1997]
- tonoplast; Malus domestica [Dong 2011]
- vacuolar membrane; Catharanthus roseus [Ohnishi 2006]
- vacuolar membrane (the enzyme contains several transmembrane segments); Vigna radiata [Van 2005]
- vacuole; Malus domestica, Trypanosoma cruzi, Arabidopsis thaliana [Dong 2011, Galizzi 2013, Asaoka 2019]
- vacuole (two isozymes); Vitis vinifera [Venter 2006]

References:
[Krishnan 1988] Krishnan, V.A.; Gnanam, A. Properties and regulation of Mg2+-dependent chloroplast inorganic pyrophosphatase from Sorghum vulgare leaves (1988), Arch. Biochem. Biophys., 260, 277-284.
[Morita 1985] Morita, J.; Yasui, T. Subcellular localization of inorganic pyrophosphatases in rabbit skeletal muscle and some properties of a microsomal acid pyrophosphatase (1985), Agric. Biol. Chem., 49, 1397-1403.
[Curdova 1982] Curdova, E.; Jechova, V.; Hostalek, Z. Properties of apyrase and inorganic pyrophosphatase in Streptomyces aureofaciens (1982), Folia Microbiol. (Praha), 27, 159-166.
[Yoshida 1982] Yoshida, C.; Shah, H.; Weinhouse, S. Purification and properties of inorganic pyrophosphatase of rat liver and hepatoma 3924A (1982), Cancer Res., 42, 3526-3531.
[Khandelwal 1981] Khandelwal, R.L.; Hamilton, I.R. Inorganic pyrophosphatase activity in oral Streptococci: purification and properties of the enzyme from Streptococcus salivarius (1981), Can. J. Biochem., 60, 452-462.
[Rao 1978] Rao, P.V.; Keister, D.L. Energy-liked reactions in photosynthetic bacteria. X. Solubilization of the membrane-bound energy-linked inorganic pyrophosphatase of Rhodospirillum rubrum (1978), Biochem. Biophys. Res. Commun., 84, 465-473.
[McLaughlin 1978] McLaughlin, J.; Lindmark, D.G.; Mueller, M. Inorganic pyrophosphatase and nucleoside diphosphatase in the parasitic protozoon, Entamoeba histolytica (1978), Biochem. Biophys. Res. Commun., 82, 913-920.
[Tominaga 1977] Tominaga, N.; Mori, T. Purification and characterization of inorganic pyrophosphatase from Thiobacillus thiooxidans (1977), J. Biochem., 81, 477-483.
[Stefanovic 1976] Stefanovic, V.; Mandel, P.; Rosenberg, A. Properties of ecto-(inoganic) pyrophosphatase of nervous system cells in culture. Activation upon partial release of sialic acid from the cell surface (1976), J. Biol. Chem., 251, 493-497.
[Klemme 1971] Klemme, J.H.; Klemme, B.; Gest, H. Catalytic properties and regulatory diversity of inorganic pyrophosphatases from photosynthetic bacteria (1971), J. Bacteriol., 108, 1122-1128.
[Gould 1973] Gould, J.M.; Winget, G.D. A membrane-bound alkaline inorganic pyrophosphatase in isolated spinach chloroplasts (1973), Arch. Biochem. Biophys., 154, 606-613.
[Starr 1972] Starr, P.R.; Oginski, E.L. Inorganic pyrophosphatase of Streptococcus faecium F24 (1972), Can. J. Microbiol., 18, 183-192.
[Oliva 2000] Oliva, G.; Romero, I.; Ayala, G.; Barrios-Jacobo, I.; Celis, H. Characterization of the inorganic pyrophosphatase from the pathogenic bacterium Heliobacter pylori (2000), Arch. Microbiol., 174, 104-110.
[Jiang 1997] Jiang, S.S.; Fan, L.L.; Yang, S.J.; Kuo, S.Y.; Pan, R.L. Purification and characterization of thylakoid membrane-bound inorganic pyrophosphatase from Spinacia oleracea L. (1997), Arch. Biochem. Biophys., 346, 105-112.
[Hiraishi 1997] Hiraishi, H.; Ohmagari, T.; Otsuka, Y.; Yokoi, F.; Kumon, A. Purification and characterization of hepatic inorganic pyrophosphatase hydrolysing imidodiphosphate (1997), Arch. Biochem. Biophys., 341, 153-159.
[Mortain-Bertrand 1996] Mortain-Bertrand, A.; Amrani, A.; Davail, S.; Rey, P.; Suire, C.; Lamant, A. Purification and characterization of the plastidial inorganic pyrophosphatase from Dunaliella salina (1996), Plant Physiol. Biochem., 34, 343-352.
[Volk 1995] Volk, S.E.; Dudarenkov, V.Y.; Käpylä, J.; Kasho, V.N.; Voloshina, O. A.; Salminen, T.; Goldman, A.; Lahti, R.; Baykov, A.A.; Cooperman, B.S. Effect of E20D substitution in the active site of Escherichia coli inorganic pyrophosphatase in its quaternary structure and catalytic properties (1995), Biochemistry, 35, 4662-4669.
[Käpylä 1995] Käpylä, J; Hyytiä, T.; Lahti, R.; Goldman, A.; Baykov, A.A.; Cooperman, B.S. Effect of D97E substitution on the kinetic and thermodynamic properties of Escherichia coli inorganic pyrophosphatase (1995), Biochemistry, 34, 792-800.
[Du Jardin 1995] Du Jardin, P.; Rojas-Beltran, J.; Gebhardt, C.; Brasseur, R. Molecular cloning and characterization of a soluble inorganic pyrophosphatase in potato (1995), Plant Physiol., 109, 853-860.
[Pwee 1995] Pwee, K.H.; Ho, K.K. Identification and characterization of two isoforms of soluble alkaline inorganic pyrophosphatase from sugar cane leaves (1995), Plant Physiol. Biochem., 33, 39-46.
[van Alebeek 1994] van Alebeek, G.J.W.; Keltjens, J.T.; van der Drift, C. Purification and characterization of inorganic pyrophosphatase from Methanobacterium thermoautotrophicum (strain H) (1994), Biochim. Biophys. Acta, 1206, 231-239.
[Mortain-Bertrand 1992] Mortain-Bertrand, A.; Uteau, F.; Enault, N.; d¦Harlingue, A.; Schaeffer, J.; Lamant, A. Characterization of alkaline inorganic pyrophosphatase from Capsicum annuum chromoplasts (1992), Plant Physiol. Biochem., 30, 779-788.
[Wakagi 1992] Wakagi, T.; Lee, C.H.; Oshima, T. An extemely stable inorganic pyrophosphatase purified from the cytosol of a thermoacidophilic archaebacterium, Sulfolobus acidcaldarius strain 7 (1992), Biochim. Biophys. Acta, 1120, 289-296.
[Dubnova 1992] Dubnova, E.B.; Baykov, A.A. Catalytic properties of the inorganic pyrophosphatase in rat liver mitochondria (1992), Arch. Biochem. Biophys., 292, 16-19.
[Lundin 1992] Lundin, M.; Deopujari, S.W.; Lichko, L.; da Silva, L.P.; Baltscheffsky, H. Characterization of a mitochondrial inorganic pyrophosphatase in Saccharomyces cerevisiae (1992), Biochim. Biophys. Acta, 1098, 217-223.
[Zyryanov 2002] Zyryanov, A.B.; Shestakov, A.S.; Lahti, R.; Baykov, A.A. Mechanism by which metal cofactors control substrate specificity in pyrophosphatase (2002), Biochem. J., 367, 901-906.
[Hyytiae 2001] Hyytiae, T.; Halonen, P.; Salminen, A.; Goldman, A.; Lahti, R.; Cooperman, B.S. Ligand binding sites in Escherichia coli inorganic pyrophosphatase: Effects of active site mutations (2001), Biochemistry, 40, 4645-4653.
[Gomez-Garcia 2004] Gomez-Garcia, M.R.; Ruiz-Perez, L.M.; Gonzalez-Pacanowska, D.; Serrano, A. A novel calcium-dependent soluble inorganic pyrophosphatase from the trypanosomatid Leishmania major (2004), FEBS Lett., 560, 158-166.
[Wu 2005] Wu, C.A.; Lokanath, N.K.; Kim, D.Y.; Park, H.J.; Hwang, H.Y.; Kim, S.T.; Suh, S.W.; Kim, K.K. Structure of inorganic pyrophosphatase from Helicobacter pylori (2005), Acta Crystallogr. Sect. D, D61, 1459-1464.
[Gomez-Garcia 2006] Gomez-Garcia, M.R.; Losada, M.; Serrano, A. A novel subfamily of monomeric inorganic pyrophosphatases in photosynthetic eukaryotes (2006), Biochem. J., 395, 211-221.
[Vainonen 2005] Vainonen, J.P.; Vorobyeva, N.N.; Rodina, E.V.; Nazarova, T.I.; Kurilova, S.A.; Skoblov, J.S.; Avaeva, S.M. Metal-free PPi activates hydrolysis of MgPPi by an Escherichia coli inorganic pyrophosphatase (2005), Biochemistry (Moscow), 70, 69-78.
[Van 2005] Van, R.C.; Pan, Y.J.; Hsu, S.H.; Huang, Y.T.; Hsiao, Y.Y.; Pan, R.L. Role of transmembrane segment 5 of the plant vacuolar H+-pyrophosphatase (2005), Biochim. Biophys. Acta, 1709, 84-94.
[Ilias 2006] Ilias, M.; Young, T.W. Streptococcus gordonii soluble inorganic pyrophosphatase: An important role for the interdomain region in enzyme activity (2006), Biochim. Biophys. Acta, 1764, 1299-1306.
[Curbo 2006] Curbo, S.; Lagier-Tourenne, C.; Carrozzo, R.; Palenzuela, L.; Lucioli, S.; Hirano, M.; Santorelli, F.; Arenas, J.; Karlsson, A.; Johansson, M. Human mitochondrial pyrophosphatase: cDNA cloning and analysis of the gene in patients with mtDNA depletion syndromes (2006), Genomics, 87, 410-416.
[Venter 2006] Venter, M.; Groenewald, J.H.; Botha, F.C. Sequence analysis and transcriptional profiling of two vacuolar H(+)-pyrophosphatase isoforms in Vitis vinifera (2006), J. Plant Res., 119, 469-478.
[Ohnishi 2006] Ohnishi, M.; Mimura, T.; Tsujimura, T.; Mitsuhashi, N.; Washitani-Nemoto, S.; Maeshima, M.; Martinoia, E. Inorganic phosphate uptake in intact vacuoles isolated from suspension-cultured cells of Catharanthus roseus (L.) G. Don under varying Pi status (2006), Planta, 225, 711-718.
[Meyer 1995] Meyer, W.; Moll, R.; Kath, T.; Schäfer, G. Purification, cloning, and sequencing of archaebacterial pyrophosphatase from the extreme thermoacidophile Sulfolobus acidocaldarius (1995), Arch. Biochem. Biophys., 319, 149-156.
[Schaefer 1996] Schaefer, T.; Boenisch, H.; Kardinahl, S.; Schmidt, C.; Schaefer, G. Three extremely thermostable proteins from Sulfolobuc and a reappraisal of the 'traffic rules' (1996), Biol. Chem., 377, 505-512.
[Wakagi 1998] Wakagi, T.; Oshima, T.; Imamura, H.; Matsuzawa, H. Cloning of the gene for inorganic pyrophosphatase from a thermoacidophilic archaeon, Sulfolobus sp. strain 7, and overproduction of the enzyme by coexpression of tRNA for arginine rare codon. (1998), Biosci. Biotechnol. Biochem., 62, 2408-2414.
[Meyer 1992] Meyer, W.; Schäfer, G. Characterization and purification of a membrane-bound archaebacterial pyrophosphatase from Sulfolobus acidocaldarius (1992), Eur. J. Biochem., 207, 741-746.
[Lee 2007] Lee, M.J.; Huang, H.; Lin, W.; Yang, R.R.; Liu, C.L.; Huang, C.Y. Activation of Helicobacter pylori inorganic pyrophosphatase and the importance of Cys16 in thermostability, enzyme activation and quaternary structure (2007), Arch. Microbiol., 188, 473-482.
[Koike 2006] Koike, E.; Toda, S.; Yokoi, F.; Izuhara, K.; Koike, N.; Itoh, K.; Miyazaki, K.; Sugihara, H. Expression of new human inorganic pyrophosphatase in thyroid diseases: its intimate association with hyperthyroidism (2006), Biochem. Biophys. Res. Commun., 341, 691-696.
[Jaemsen 2007] Jaemsen, J.; Tuominen, H.; Salminen, A.; Belogurov, G.A.; Magretova, N.N.; Baykov, A.A.; Lahti, R. A CBS domain-containing pyrophosphatase of Moorella thermoacetica is regulated by adenine nucleotides (2007), Biochem. J., 408, 327-333.
[Sitnik 2007] Sitnik, T.S.; Avaeva, S.M. Binding of substrate at the effector site of pyrophosphatase increases the rate of its hydrolysis at the active site (2007), Biochemistry (Moscow), 72, 68-76.
[Panda 2007a] Panda, H.; Pandey, R.S.; Debata, P.R.; Supakar, P.C. Age-dependent differential expression and activity of rat liver cytosolic inorganic pyrophosphatase gene (2007), Biogerontology, 8, 517-525.
[Gomez-Garcia 2007] Gomez-Garcia, M.R.; Losada, M.; Serrano, A. Comparative biochemical and functional studies of family I soluble inorganic pyrophosphatases from photosynthetic bacteria (2007), FEBS J., 274, 3948-3959.
[Ko 2007] Ko, K.M.; Lee, W.; Yu, J.R.; Ahnn, J. PYP-1, inorganic pyrophosphatase, is required for larval development and intestinal function in C. elegans (2007), FEBS Lett., 581, 5445-5453.
[Panda 2007b] Panda, H.; Pandey, R.S.; Debata, P.R.; Supakar, P.C. Cloning, expression, and functional analysis of rat liver cytosolic inorganic pyrophosphatase gene and characterization of its functional promoter (2007), Gene Expr., 14, 13-22.
[Samygina 2007] Samygina, V.R.; Moiseev, V.M.; Rodina, E.V.; Vorobyeva, N.N.; Popov, A.N.; Kurilova, S.A.; Nazarova, T.I.; Avaeva, S.M.; Bartunik, H.D. Reversible inhibition of Escherichia coli inorganic pyrophosphatase by fluoride: trapped catalytic intermediates in cryo-crystallographic studies (2007), J. Mol. Biol., 366, 1305-1317.
[de Graaf 2006] de Graaf, B.H.; Rudd, J.J.; Wheeler, M.J.; Perry, R.M.; Bell, E.M.; Osman, K.; Franklin, F.C.; Franklin-Tong, V.E. Self-incompatibility in Papaver targets soluble inorganic pyrophosphatases in pollen (2006), Nature, 444, 490-493.
[Navarro-De la Sancha 2007] Navarro-De la Sancha, E.; Coello-Coutino, M.P.; Valencia-Turcotte, L.G.; Hernandez-Dominguez, E.E.; Trejo-Yepes, G.; Rodriguez-Sotres, R. Characterization of two soluble inorganic pyrophosphatases from Arabidopsis thaliana (2007), Plant Sci., 172, 796-807.
[Chao 2006] Chao, T.; Huang, H.; Tsai, J.; Huang, C.; Sun, Y. Kinetic and structural properties of inorganic pyrophosphatase from the pathogenic bacterium Helicobacter pylori (2006), Proteins, 65, 670-680.
[Yang 2009] Yang, L.; Liao, R.Z.; Yu, J.G.; Liu, R.Z. DFT study on the mechanism of Escherichia coli inorganic pyrophosphatase (2009), J. Phys. Chem. B, 113, 6505-6510.
[Drake 2010] Drake, R.; Serrano, A.; Perez-Castineira, J.R. N-Terminal chimaeras with signal sequences enhance the functional expression and alter the subcellular localization of heterologous membrane-bound inorganic pyrophosphatases in yeast (2010), Biochem. J., 426, 147-157.
[Hoelzle 2010] Hoelzle, K.; Peter, S.; Sidler, M.; Kramer, M.M.; Wittenbrink, M.M.; Felder, K.M.; Hoelzle, L.E. Inorganic pyrophosphatase in uncultivable hemotrophic mycoplasmas: identification and properties of the enzyme from Mycoplasma suis (2010), BMC Microbiol., 10, 194.
[Benini 2011] Benini, S.; Wilson, K. Structure of the Mycobacterium tuberculosis soluble inorganic pyrophosphatase Rv3628 at pH 7.0 (2011), Acta Crystallogr. Sect. F, 67, 866-870.
[May 2011] May, A.; Berger, S.; Hertel, T.; Koeck, M. The Arabidopsis thaliana phosphate starvation responsive gene AtPPsPase1 encodes a novel type of inorganic pyrophosphatase (2011), Biochim. Biophys. Acta, 1810, 178-185.
[Amano 1993] Amano, T.; Wakagi, T.; Oshima, T. An ecto-enzyme from Sulfolobus acidocaldarius strain 7 which catalyzes hydrolysis of inorganic pyrophosphate, ATP, and ADP: purification and characterization (1993), J. Biochem., 114, 329-333.
[Ilias 2011] Ilias, M.; White, S.A.; Young, T.W. Isoleucine 259 and isoleucine 260 residues in Streptococcus gordonii soluble inorganic pyrophosphatase play an important role in enzyme activity (2011), J. Biosci. Bioeng., 112, 8-13.
[Dong 2011] Dong, Q.L.; Liu, D.D.; An, X.H.; Hu, D.G.; Yao, Y.X.; Hao, Y.J. MdVHP1 encodes an apple vacuolar H(+)-PPase and enhances stress tolerance in transgenic apple callus and tomato (2011), J. Plant Physiol., 168, 2124-2133.
[Hernandez-Domiguez 2012] Hernandez-Domiguez, E.E.; Valencia-Turcotte, L.G.; Rodriguez-Sotres, R. Changes in expression of soluble inorganic pyrophosphatases of Phaseolus vulgaris under phosphate starvation (2012), Plant Sci., 187, 39-48.
[Manabe 2011] Manabe, F.; Shoun, H.; Wakagi, T. Conserved residues in membrane-bound acid pyrophosphatase from Sulfolobus tokodaii, a thermoacidophilic archaeon (2011), Extremophiles, 15, 359-364.
[Richter 1992a] Richter, O.M.; Schäfer, G. Purification and enzymic characterization of the cytoplasmic pyrophosphatase from the thermoacidophilic archaebacterium Thermoplasma acidophilum (1992), Eur. J. Biochem., 209, 343-349.
[Richter 1992b] Richter, O.M.; Schäfer, G. Cloning and sequencing of the gene for the cytoplasmic inorganic pyrophosphatase from the thermoacidophilic archaebacterium Thermoplasma acidophilum (1992), Eur. J. Biochem., 209, 351-355.
[Kharbhih 2014] Kharbhih, W.J.; Sharma, R. Age-dependent increased expression and activity of inorganic pyrophosphatase in the liver of male mice and its further enhancement with short- and long-term dietary restriction (2014), Biogerontology, 15, 81-86.
[Kajander 2013] Kajander, T.; Kellosalo, J.; Goldman, A. Inorganic pyrophosphatases: one substrate, three mechanisms (2013), FEBS Lett., 587, 1863-1869.
[Baltscheffsky 2014] Baltscheffsky, H.; Persson, B. On an early gene for membrane-integral inorganic pyrophosphatase in the genome of an apparently pre-luca extremophile, the archaeon Candidatus Korarchaeum cryptofilum (2014), J. Mol. Evol., 78, 140-147.
[Gajadeera 2015] Gajadeera, C.S.; Zhang, X.; Wei, Y.; Tsodikov, O.V. Structure of inorganic pyrophosphatase from Staphylococcus aureus reveals conformational flexibility of the active site (2015), J. Struct. Biol., 189, 81-86.
[Tezuka 2015] Tezuka, Y.; Herai, N.; Inomata, Y.; Kagami, K.; Yamauchi, J.; Nishigori, H.; Sanbe, A. Upregulation of inorganic pyrophosphatase 1 as a JNK phosphatase in hypothyroid embryonic chick cerebellum (2015), Life Sci., 128, 94-100.
[Galizzi 2013] Galizzi, M.; Bustamante, J.M.; Fang, J.; Miranda, K.; Soares Medeiros, L.C.; Tarleton, R.L.; Docampo, R. Evidence for the role of vacuolar soluble pyrophosphatase and inorganic polyphosphate in Trypanosoma cruzi persistence (2013), Mol. Microbiol., 90, 699-715.
[Mishra 2015] Mishra, D.R.; Chaudhary, S.; Krishna, B.M.; Mishra, S.K. Identification of critical elements for regulation of inorganic pyrophosphatase (PPA1) in MCF7 breast cancer cells (2015), PLoS ONE, 10, e0124864.
[Belogurov 2005] Belogurov, G.; Malinen, A.; Turkina, M.; Jalonen, U.; Rytkönen, K.; Baykov, A.; Lahti, R. Membrane-bound pyrophosphatase of Thermotoga maritima requires sodium for activity (2005), Biochemistry, 44, 2088-2096 .
[Perez-Castineira 2001] Perez-Castineira, J.; Lopez-Marques, R.; Losada, M.; Serrano, A. A thermostable K+-stimulated vacuolar-type pyrophosphatase from the hyperthermophilic bacterium Thermotoga maritima (2001), FEBS Lett., 496, 6-11 .
[McMillan 2016] McMillan, L.J.; Hepowit, N.L.; Maupin-Furlow, J.A. Archaeal inorganic pyrophosphatase displays robust activity under high-salt conditions and in organic solvents (2016), Appl. Environ. Microbiol., 82, 538-548 .
[Anashkin 2019] Anashkin, V.A.; Orlov, V.N.; Lahti, R.; Baykov, A.A. An arginine residue involved in allosteric regulation of cystathionine beta-synthase (CBS) domain-containing pyrophosphatase (2019), Arch. Biochem. Biophys., 662, 40-48 .
[Mirra 2019] Mirra, B.; Carvalho, K.; Curitiba, B.; Ribeiro, L.; Moraes, J.; da Silva, J.R.; Costa, E.P.; da Fonseca, R.N.; Campos, E. Inorganic pyrophosphatase from the red flour beetle (Tribolium castaneum) modulates mitochondrial polyphosphate metabolism (2019), Arch. Insect Biochem. Physiol., 102, e21606 .
[Anashkin 2016] Anashkin, V.A.; Salminen, A.; Vorobjeva, N.N.; Lahti, R.; Baykov, A.A. An asparagine residue mediates intramolecular communication in nucleotide-regulated pyrophosphatase (2016), Biochem. J., 473, 2097-2107 .
[Grzechowiak 2019] Grzechowiak, M.; Ruszkowski, M.; Sliwiak, J.; Szpotkowski, K.; Sikorski, M.; Jaskolski, M. Crystal structures of plant inorganic pyrophosphatase, an enzyme with a moonlighting autoproteolytic activity (2019), Biochem. J., 476, 2297-2319 .
[Baykov 2017] Baykov, A.A.; Anashkin, V.A.; Salminen, A.; Lahti, R. Inorganic pyrophosphatases of family II - two decades after their discovery (2017), FEBS Lett., 591, 3225-3234 .
[Cruz 2018] Cruz, C.S.; Costa, E.P.; Machado, J.A.; Silva, J.N.; Romeiro, N.C.; Moraes, J.; Silva, J.R.; Fonseca, R.N.; Vaz, I.S.; Logullo, C.; Campos, E. A soluble inorganic pyrophosphatase from the cattle tick Rhipicephalus microplus capable of hydrolysing polyphosphates (2018), Insect Mol. Biol., 27, 260-267 .
[Hu 2019] Hu, S.; Zhu, L.; Lam, C.W.; Guo, L.; Lin, Z.; Qiu, B.; Wong, K.Y.; Chen, G.; Liu, Z. Fluorometric determination of the activity of inorganic pyrophosphatase and its inhibitors by exploiting the peroxidase mimicking properties of a two-dimensional metal organic framework (2019), Mikrochim. Acta, 186, 190 .
[Li 2018] Li, W.; Meng, D.; Gu, Z.; Yang, Q.; Yuan, H.; Li, Y.; Chen, Q.; Yu, J.; Liu, C.; Li, T. Apple S-RNase triggers inhibition of tRNA aminoacylation by interacting with a soluble inorganic pyrophosphatase in growing self-pollen tubes invitro (2018), New Phytol., 218, 579-593 .
[Asaoka 2019] Asaoka, M.; Inoue, S.I.; Gunji, S.; Kinoshita, T.; Maeshima, M.; Tsukaya, H.; Ferjani, A. Excess pyrophosphate within guard cells delays stomatal closure (2019), Plant Cell Physiol., 60, 875-887 .
[He 2017] He, R.; Yu, G.; Han, X.; Han, J.; Li, W.; Wang, B.; Huang, S.; Cheng, X. ThPP1 gene, encodes an inorganic pyrophosphatase in Thellungiella halophila, enhanced the tolerance of the transgenic rice to alkali stress (2017), Plant Cell Rep., 36, 1929-1942 .
[Jamwal 2017] Jamwal, A.; Yogavel, M.; Abdin, M.Z.; Jain, S.K.; Sharma, A. Structural and biochemical characterization of apicomplexan inorganic pyrophosphatases (2017), Sci. Rep., 7, 5255 .